EC 2.6.1.112: (S)-ureidoglycine-glyoxylate transaminase (BRENDA)
Synonyms: (S)-ureidoglycine-glyoxylate aminotransferase, aminotransferase V, PucG, UGXT

Protein in Bacillus subtilis subsp. subtilis: D8V0F7 [Ramazzina 2010]
Substrates and products in Bacillus subtilis subsp. subtilis: (S)-ureidoglycine + glyoxylate -> N-carbamoyl-2-oxoglycine + glycine (the amino donor substrate is the S enantiomer of ureidoglycine. Glyoxylate is the preferred acceptor) [Ramazzina 2010]; in the absence of an amino group acceptor, part of the ureidoglycine donates its amino group to the enzyme in a half-transamination reaction, and part of the ureidoglycine undergoes decay, producing the substrate necessary to complete the reaction. The enzyme is able to use various keto acids. No substrates: Ala, Asp, Glu, Ser, Val [Ramazzina 2010]
Cofactors in Bacillus subtilis subsp. subtilis: pyridoxal 5'-phosphate [Ramazzina 2010]
Function in Bacillus subtilis subsp. subtilis: physiological function (PucG catalyzes the transamination between an unstable intermediate ((S)-ureidoglycine) and the end product of purine catabolism (glyoxylate) to yield oxalurate and glycine. This activity enables soil and gut bacteria to use the animal purine waste as a source of carbon and nitrogen. The same substrate provides both the amino group donor and, via its spontaneous decay, the amino group acceptor) [Ramazzina 2010]
Crystal structure in Bacillus subtilis subsp. subtilis: to 2.05 A resolution. The crystal shows a dimer. The pyridoxal 5'-phosphate cofactor binds at the dimer interface, forming a Schiff base with residue K200 [Ramazzina 2010]
Cloning in Bacillus subtilis subsp. subtilis: expression in Escherichia coli [Ramazzina 2010]
Names used in Bacillus subtilis subsp. subtilis: aminotransferase V [Ramazzina 2010]; PucG [Ramazzina 2010]

References:
[Ramazzina 2010] Ramazzina, I.; Costa, R.; Cendron, L.; Berni, R.; Peracchi, A.; Zanotti, G.; Percudani, R. An aminotransferase branch point connects purine catabolism to amino acid recycling (2010), Nat. Chem. Biol., 6, 801-806.